MNXR107721: L-glutamine:2,4,6/3,5-pentahydroxycyclohexanone aminotransferase

Reaction: 2-oxoglutaramate + 1-amino-1-deoxy-scyllo-inositol = scyllo-inosose + L-glutamine
Mass and charge balanced.
Compounds:
- 2-oxoglutaramate (MNXM1091725; chebi:16769), C5H6NO4, charge -1, SMILES NC(=O)CCC(=O)C(=O)[O-]
- 1-amino-1-deoxy-scyllo-inositol (MNXM2170; chebi:57671), C6H14NO5, charge 1, SMILES [NH3+][C@@H]1[C@@H](O)[C@H](O)[C@@H](O)[C@H](O)[C@H]1O
- scyllo-inosose (MNXM1102164; chebi:17811), C6H10O6, charge 0, SMILES O=C1[C@@H](O)[C@H](O)[C@@H](O)[C@H](O)[C@H]1O
- L-glutamine (MNXM37; chebi:58359), C5H10N2O3, charge 0, SMILES NC(=O)CC[C@H]([NH3+])C(=O)[O-]
EC numbers: 2.6.1.50 (glutamine--scyllo-inositol transaminase)

The same reaction in each source database:
- KEGG R02781 (L-glutamine:2,4,6/3,5-pentahydroxycyclohexanone aminotransferase): L-Glutamine + 2,4,6/3,5-Pentahydroxycyclohexanone <=> 2-Oxoglutaramate + 1-Amino-1-deoxy-scyllo-inositol
- MetaCyc 2.6.1.50-RXN: scyllo-inosose + L-glutamine <=> 1-amino-1-deoxy-scyllo-inositol + 2-oxoglutaramate
- Rhea 22920: scyllo-inosose + L-glutamine = 1-amino-1-deoxy-scyllo-inositol + 2-oxoglutaramate
- ModelSEED rxn02006 (L-Glutamine:2,4,6/3,5-pentahydroxycyclohexanone aminotransferase; R02781): L-Glutamine + 2-Inosose = 2-Oxoglutaramate + scyllo-Inosamine
